Regulon: NhaR regulon
Species: Erwinia carotovora subsp. atroseptica SCRI1043
Database: RegPrecise 3
Biological process: Osmotic stress response
Effector: Potassium ion
Regulator family: LysR
Regulator locus tag: ECA3879
Regulog: NhaR - Enterobacteriales
Regulator type: Transcription factor
Regulation mode: activator
Size: 2 genes in 1 operons
Method: comparative genomics reconstruction; positions are relative to the first gene's start codon

Regulated operons:
- nhaA-nhaR. Site: TCGTTTTTTTCGA at -124 (score 4.3). Genes: nhaA (ECA3880): Na+/H+ antiporter; nhaR (ECA3879): transcriptional activator of cation transport.
